Relations of Homo sapiens CYP3A4 in Recon X, through Pathway Commons
Pathway Commons derived these pairs by rule from the database's reactions. Any PMIDs belong to those reactions, and may not test the pair.

CYP3A4 catalyses a step that follows the step catalysed by ACSL1 [PMID 9694844, 9784915]; ACSL3 [PMID 9694844, 9784915]; ACSL4 [PMID 9694844, 9784915]; ACSL5 [PMID 9694844, 9784915]; EPHX1; HSD17B2 [PMID 1449532, 2271712, 8099587, 8910454, 9047321, 9380738 and 5 more]; HSD17B7 [PMID 1449532, 2271712, 8910454, 9047321, 9380738, 9714305 and 4 more]; SLC27A2 [PMID 9694844, 9784915]; STS [PMID 1449532, 2668275, 6957717, 9380738, 10337002, 12038704 and 2 more].
CYP3A4 catalyses a step that precedes the step catalysed by ACSL1 [PMID 9694844, 9784915]; ACSL3 [PMID 9694844, 9784915]; ACSL4 [PMID 9694844, 9784915]; ACSL5 [PMID 9694844, 9784915]; EPHX1 [PMID 12606595, 15692831, 15915352]; SLC27A2 [PMID 9694844, 9784915].
CYP3A4 controls consumption of 17beta-estradiol [PMID 1449532, 2271712, 8910454, 9047321, 9380738, 9714305 and 2 more]; 3alpha,7alpha,12alpha,25-Tetrahydroxy-5beta-cholestane-24-one [PMID 9931427, 10706592]; 5beta-cholestane-3alpha,7alpha,12alpha,25-tetrol [PMID 9931427, 10706592, 11454857]; 5beta-cholestane-3alpha,7alpha,12alpha-triol [PMID 9931427, 10706592, 11454857]; arachidonate [PMID 8651708]; benzo[a]pyrene [PMID 2509067]; diazepam [PMID 9586962, 16048486, 18846481]; dibenzo[a,l]pyrene; estrone [PMID 1449532, 9380738, 10337002, 12038704]; nifedipine [PMID 2271712, 3460094, 11231118, 11726664, 15286053, 15579107 and 9 more].
CYP3A4 controls production of 11,12-EET [PMID 8651708]; 14,15-EET [PMID 8651708]; 16alpha-hydroxyestrone [PMID 10337002, 12038704]; 2-hydroxy-17beta-estradiol [PMID 9380738, 16790556]; 2-hydroxyestrone [PMID 1449532, 9380738]; 3alpha,7alpha,12alpha,25-Tetrahydroxy-5beta-cholestane-24-one [PMID 9931427, 10706592]; 4-hydroxyestrone [PMID 1449532, 9380738]; 5,6-EET [PMID 8651708, 12675279]; 5beta-Cholestane-3alpha,7alpha,12alpha,23,25-pentol [PMID 9931427, 10706592, 11454857]; 5beta-cholestane-3alpha,7alpha,12alpha,25-tetrol [PMID 9931427, 10706592, 11454857]; 8,9-EET [PMID 8651708]; FAD [PMID 8651708]; formaldehyde [PMID 9586962]; nordazepam [PMID 9586962].